DHRS2
Organism: Homo sapiens
Identifier: Q13268
Protein name: Dehydrogenase/reductase SDR family member 2, mitochondrial

Regulation collected from pathway and interaction resources:
1. MYB (Transcriptional activator Myb) induces transcription of DHRS2 [ExTRI, NTNU.Curated, RegNetwork, TRED, TRRUST, DoRothEA confidence A; PMID 15105423, 20547751]
2. ETV5 (ETS translocation variant 5) induces transcription of DHRS2 [GOA; PMID 19443906]
3. MYBL1 (Myb-related protein A) induces transcription of DHRS2 [ExTRI, NTNU.Curated, RegNetwork, TRED, TRRUST, DoRothEA confidence A; PMID 15105423]
4. Binding partners, no direction known: NHERF2 [ELM, LMPID; PMID 17384233]

Intercellular roles and location: intracellular